# ZNF142
Organism: Homo sapiens
Identifier: P52746
Protein name: Zinc finger protein 142

Regulation collected from pathway and interaction resources:
1. Binding partners, no direction known: MAPK14 [SPIKE; PMID 20936779]

Intercellular roles and location: intracellular